# Zinc transporter ZIP6 (gene SLC39A6, UniProt Q13433, HMDBP11939, locus 18q12.2); also called Estrogen-regulated protein LIV-1, Solute carrier family 39 member 6, Zrt- and Irt-like protein 6, ZIP-6

Organism: Homo sapiens
Specific function: May act as a zinc-influx transporter.

## Gene Ontology
Biological process: zinc ion transmembrane import; cellular zinc ion homeostasis
Cellular component: lamellipodium membrane; integral to plasma membrane; endoplasmic reticulum
Molecular function: zinc ion transmembrane transporter activity